Molecular Mechanisms of T cell Receptor and Costimulatory Molecule Ligation/Blockade in Autoimmune Disease Therapy
Molecular Mechanisms of T cell Receptor and Costimulatory Molecule Ligation/Blockade in Autoimmune Disease Therapy. Joseph R. Podojil, et al. Immunol Rev. ;229(1):337-355. PMC2845642, F3

Signals delivered by the engagement of the TCR (signal 1) and costimulatory molecules (CD28; signal 2) induce different signaling pathways that result in the activation of multiple transcription factors. Ligation of the TCR by peptide–MHC on an APC triggers the recruitment of the TCR and signaling elements, e.g. phospholipase C-1 (PLC-1) for the Ca2+ influx–nuclear factor of activated T cells (NFAT) pathway and PKC- for the NF- B and AP-1 pathway, which control nuclear transcriptional and gene activation to lipid rafts. To induce differentiation to an IFN-γ producing Th1 cell, STAT4 activation coupled with NFAT activated by the TCR induces the expression of T-bet. In turn T-bet and NFAT induce the expression of IFN-γ. Current findings suggest that inhibition of PI3K, PKC, and PLC (in red) block CD80 induced increase in IFN-γ production. This supports the hypothesis that stimulation via CD80 on CD4+ T cells positively regulates effector Th1 function. Cross-linking CD80 on T cells induces an increase in the tyrosine phosphorylation of multiple intracellular proteins, and increases the level of IFN-γ and T-bet transcription. Findings indicate that cross-linking CD80 on CD4+ T cells activated in Th1-promoting conditions increases the level of IFN-γ produced by increasing the rate of IFN-γ transcription via the activation of a Ca2+-dependent signaling pathway.

Candidate Homo sapiens genes, from OCR of the figure and alias matching: TRBV20OR9-2, TRA, TRB, TRD, TRG, IL12A, IL12B, CD4, LAT, ORC3, SPNS1, TBX21, IFNA1
